A drug

Properties
Formula: C22H27N5O2
Exact mass: 393.2165
Mol weight: 393.48

Efficacy
Protein modulator

Targets
SMN2

Name of this drug: Branaplam (USAN/INN)
KEGG drug D12272

Classification
Target-based classification of drugs > Not elsewhere classified > Genetic information processing > Spliceosome > SMN2

Comment
Chemical structure group: DG03212

Cross-references
CAS: 1562338-42-4
PubChem: 497620685
PDB-CCD: Y53[PDBj]
